# Polisteskinin JT
KEGG compound C20050

Properties:
* Formula: C60H92N20O14
* Exact mass: 1316.7102
* Mol weight: 1317.4981
* Sequence: RTRPPGFSPF R
* Type: Peptide

Classification:
* Natural toxins > Venoms > Bee venoms > Wasp kinins

Cross-references:
* PubChem: 135626516
